Curated chemical-gene interactions, Comparative Toxicogenomics Database
Organism: Mus musculus

Interactions in context:
- the compound inhibits the reaction [Ovalbumin results in increased expression of CCL11 mRNA] (PMID 12794006)
- the compound inhibits the reaction [Ovalbumin results in increased expression of CCL12 mRNA] (PMID 12794006)
- the compound inhibits the reaction [Ovalbumin results in increased expression of CCL2 mRNA] (PMID 12794006)
- the compound inhibits the reaction [Ovalbumin results in increased expression of EPX protein] (PMID 12794006)
- the compound inhibits the reaction [Ovalbumin results in increased expression of IL13 mRNA] (PMID 12794006)
- the compound inhibits the reaction [Ovalbumin results in increased expression of IL4 mRNA] (PMID 12794006)
- the compound inhibits the reaction [Ovalbumin results in increased expression of MPO protein] (PMID 12794006)
- the compound inhibits the reaction [Ovalbumin results in increased expression of MUC5AC mRNA] (PMID 12794006)
- the compound inhibits the reaction [Ovalbumin results in increased expression of MUC5AC protein] (PMID 12794006)

Compound: PH 163 (MeSH C104857)
